Reaction: CDPethanolamine + 1-Alkyl-2-acylglycerol <-> CMP + 1-Alkyl-2-acylglycerophosphoethanolamine (SABIO-RK)